EFR3 (SGD:S000004825)
Organism: Saccharomyces cerevisiae S288C
Type: Gene Ontology causal activity model

Annotated activities:
- EFR3 has no recorded molecular function [no data found: GO_REF:0000015]
- EFR3 acts in protein localization to plasma membrane (input STT4) [mutant phenotype: PMID 19075114]
Other statements:
- EFR3 (located in cell periphery) [high throughput direct assay: PMID 26928762]
- EFR3 (located in mitochondrion) [high throughput direct assay: PMID 16823961]
- EFR3 (located in plasma membrane) [direct assay: PMID 19075114]